Relations of Homo sapiens SLC37A4 in PathBank, through Pathway Commons
These relations were computed from reaction records, so a cited paper may support only one of the underlying steps.

SLC37A4 catalyses a step that follows the step catalysed by GCK [PMID 1871135, 7150652, 8325892, 8786021, 9428641, 9493266 and 8 more].